Causal activity model. Organism: Saccharomyces cerevisiae S288C.

1. histone binding, enabled by SPT5 [direct assay: PMID 35102600]
   input: HHT1 [PMID 35102600]; HHF1 [PMID 35102600]
   occurs in: chromatin [PMID 35102600]
   part of: chromatin remodeling [PMID 35102600]

Gene products: HHF1, HHT1, SPT5

Model: enabled by SPT5 Scer